ADCY5
Type: protein
Organism: Homo sapiens
Identifier: O95622
Protein name: Adenylate cyclase type 5

Curated causal relations that act on it:
1. NF1 (Neurofibromin) up-regulates ADCY5 (indirect).
  Evidence (PMID 24431436; Homo sapiens, neuron): Nf1encodes neurofibromin, a protein with multiple functions including ras inactivation (ras gtpase-activating protein or rasgap) and adenylyl cyclase (ac) activation
2. GNAL (Guanine nucleotide-binding protein G(olf) subunit alpha) up-regulates the activity of ADCY5 by binding.
  Evidence (PMID 21303898; Homo sapiens, dopaminergic neuron): D1-class dopamine receptors (D1 and D5) activate the G s/olf family of G proteins to stimulate cAMP produc tion by AC and are found exclusively postsynaptically on dopamine-receptive cells, such as GABA-ergic medium spiny neurons (MSNs) in the striatum.
3. GNAI1 (Guanine nucleotide-binding protein G(i) subunit alpha-1) down-regulates the activity of ADCY5 by binding.
  Evidence (PMID 8119955; Spodoptera frugiperda, SF-9 cell): Types V and VI adenylyl cyclase are most sensitive to inhibition by Gnai1, Gnai2, and Gnai3
4. GNAI2 (Guanine nucleotide-binding protein G(i) subunit alpha-2) down-regulates the activity of ADCY5 by binding.
  Evidence (PMID 8119955; Spodoptera frugiperda, SF-9 cell): Types V and VI adenylyl cyclase are most sensitive to inhibition by Gnai1, Gnai2, and Gnai3
5. GNAI3 (Guanine nucleotide-binding protein G(i) subunit alpha-3) down-regulates the activity of ADCY5 by binding.
  Evidence (PMID 8119955; Spodoptera frugiperda, SF-9 cell): Types V and VI adenylyl cyclase are most sensitive to inhibition by Gnai1, Gnai2, and Gnai3
6. GNAZ (Guanine nucleotide-binding protein G(z) subunit alpha) down-regulates the activity of ADCY5 by binding.
  Evidence (PMID 7829508; Spodoptera frugiperda, SF-9 cell): Activated a z inhibits the activity of type I and type V adenylyl cyclases.
7. GNB/GNG (complex: GNG2, GNB1) down-regulates the activity of ADCY5 by binding.
  Evidence (PMID 9707174; Chlorocebus aethiops, COS-7 cell): These results demonstrate that adenylyl cyclase types V and Vi are inhibited by Gbetagamma dimers.
8. GNB5 (Guanine nucleotide-binding protein subunit beta-5) down-regulates the activity of ADCY5 by binding.
  Evidence (PMID 21303898; Homo sapiens, dopaminergic neuron): The D2-class dopamine receptors (D2, D3, and D4) couple to the Gi/o family of G proteins and thus induce inhibition of AC